Curated chemical-gene interactions, Comparative Toxicogenomics Database
Organism: Gallus gallus

The compound binds to protein:
- ESR1 (PMID 11162928)

Interactions in context:
- the compound binds to and results in increased activity of ESR1 protein (PMID 33049310)

Compound: Estriol (MeSH D004964)
